Organism: Homo sapiens

Regulation collected from pathway and interaction resources:
SMURF1 (E3 ubiquitin-protein ligase SMURF1) inhibits [this gene product] [HINT, Lit-BM-17, SIGNOR, SPIKE; PMID 16516194, 17676934, 18641638, 20484049, 11278251, 12857866, 15221015, 15231748, 19914168, 22670624, 22298955]
ACVR1 (Activin receptor type-1) activates [this gene product] [BEL-Large-Corpus, HINT, HPRD, PhosphoPoint, SIGNOR, SPIKE, SignaLink3, Wang; PMID 10583507, 10652350, 9748228, 11792802, 16189514, 10504300, 23331499]
SMURF2 (E3 ubiquitin-protein ligase SMURF2) inhibits [this gene product] [HINT, HPRD, IntAct, Lit-BM-17, SIGNOR, SPIKE; PMID 20484049, 33961781, 15231748, 15221015, 22298955]
BMPR1B (Bone morphogenetic protein receptor type-1B) activates [this gene product] [BEL-Large-Corpus, SIGNOR, SignaLink3, Wang; PMID 11792802, 19620713, 23331499, 9766532]
STUB1 (E3 ubiquitin-protein ligase CHIP) inhibits [this gene product] [SIGNOR; PMID 21454478, 22298955]
BMP6 (Bone morphogenetic protein 6) activates [this gene product] [HPRD, Wang; PMID 10504300]
BMPR1A (Bone morphogenetic protein receptor type-1A) activates [this gene product] [SIGNOR, Wang; PMID 19620713]
PPM1A (Protein phosphatase 1A) inhibits [this gene product] [NCI-PID, Wang; PMID 16931515]
SKI (Ski oncogene) inhibits [this gene product] [SIGNOR; PMID 12419246]
SKIL (Ski-like protein) inhibits [this gene product] [SIGNOR; PMID 12419246]
TGFB1I1 (Transforming growth factor beta-1-induced transcript 1 protein) inhibits [this gene product] [SignaLink3; PMID 21996749]
Signalling regulators without a cited paper, each activates [this gene product]: ACVR1B+ACVR2B, ACVR1+ACVR2A, ACVR1+ACVR2B, ACVR1+AMHR2, ACVR1+BMPR2, ACVR2A+ACVRL1, ACVR2A+BMPR1A, ACVR2A+BMPR1B, ACVR2B+BMPR1A, ACVR2B+BMPR1B, ACVR2B+TGFBR1, ACVRL1+BMPR2, AMHR2+BMPR1A, AMHR2+BMPR1B, BMPR1A+BMPR2, BMPR1B+BMPR2 [KEGG-MEDICUS]; ACVR2A, ACVR2B, AMH, AMHR2, BMP2, BMP4, BMP7, BMPR2, CAV1, CSNK2B, ENG, GDF2, HJV, RGMA, RGMB, TGFB1, TGFB2, TGFB3, TGFBR1, TGFBR2 [Wang]
Signalling regulators without a cited paper, each inhibits [this gene product]: ACVRL1, MAPK1, MAPK3, PPP1CA, SMAD6, SMAD7 [Wang]
hsa-miR-155-5p targets the mRNA of [this gene product] [miRTarBase; PMID 18367535, 20133617, 20427544]
hsa-miR-135a targets the mRNA of [this gene product] [miRTarBase, ncRDeathDB; PMID 22139076, 27293991]
hsa-miR-135b-5p targets the mRNA of [this gene product] [miRTarBase; PMID 24223191, 24802670]
hsa-miR-128a targets the mRNA of [this gene product] [miRTarBase; PMID 32178675]
hsa-miR-135a-3p targets the mRNA of [this gene product] [ncRDeathDB; PMID 22139076]
hsa-miR-25-3p targets the mRNA of [this gene product] [miRTarBase; PMID 32346990]
hsa-miR-3194-3p targets the mRNA of [this gene product] [miRTarBase; PMID 34026626]
hsa-miR-326 targets the mRNA of [this gene product] [miRTarBase; PMID 37303938]
hsa-miR-4781-3p targets the mRNA of [this gene product] [miRTarBase; PMID 35003269]
hsa-miR-675b;hsa-miR-675* targets the mRNA of [this gene product] [miRTarBase; PMID 24532688]
Binding partners, no direction known: BCAT1 [HPRD, SPIKE; PMID 15231748, 16189514]; CHMP3 [HPRD, SPIKE; PMID 15231748, 16189514]; CXXC5 [HPRD, SPIKE; PMID 15231748, 16189514]; HBG2 [HPRD, SPIKE; PMID 15231748]; MBD1 [HPRD, SPIKE; PMID 15231748, 16713569]; MEN1 [HPRD, SPIKE; PMID 12649288, 15150273]; MTMR10 [HPRD, SPIKE; PMID 15231748]; PNKP [HPRD, SPIKE; PMID 15231748, 16189514]; PPIL4 [HPRD, SPIKE; PMID 15231748, 16189514]; PSMD11 [HPRD, SPIKE; PMID 15231748]; PTPN12 [HPRD, SPIKE; PMID 15231748]; RBM4 [HPRD, SPIKE; PMID 15231748, 16189514]; RYR2 [HPRD, SPIKE; PMID 15231748]; SF3B1 [HPRD, SPIKE; PMID 15231748]; SFPQ [HPRD, SPIKE; PMID 15231748]; SMAD1 [HPRD, SPIKE, Wang; PMID 15231748, 16189514]; SNRNP70 [HPRD, SPIKE; PMID 15231748]; SNRPA [HPRD, SPIKE; PMID 15231748, 16189514]; SOX5 [HPRD, SPIKE; PMID 15231748]; SOX7 [HPRD, SPIKE; PMID 15231748]; TOB1 [HPRD, SPIKE; PMID 11163184, 16189514]; U2AF2 [HPRD, SPIKE; PMID 15231748, 16713569]; WWP1 [HPRD, Lit-BM-17, SPIKE; PMID 15231748, 15221015, 16713569]

Intercellular roles and location: intracellular
SignaLink pathways: TGF

Target: SMAD5
Identifier: Q99717
Protein name: SMAD family member 5